EC 2.8.2.20: protein-tyrosine sulfotransferase (BRENDA) (part 1 of 4)

Lee, R.W.H.; Huttner, W.B. Tyrosine-O-sulfated proteins of PC12 pheochromocytoma cells and their sulfation by a tyrosylprotein sulfotransferase (1983), J. Biol. Chem., 258, 11326-11334.
Organisms: Rattus norvegicus
Natural substrates and products: 3'-phosphoadenylylsulfate + protein tyrosine -> adenosine 3',5'-bisphosphate + acidic polypeptide tyrosine-O-sulfate (involved in post-translational processing of specific PC12 cell proteins)
Substrates and products: 3'-phosphoadenylylsulfate + acidic polypeptide tyrosine -> adenosine 3',5'-bisphosphate + acidic polypeptide tyrosine-O-sulfate (polypeptides from PC12 cells, referred to as p113, p105, p86 and p84, according to their average MW); 3'-phosphoadenylylsulfate + acidic polypeptide tyrosine -> adenosine 3',5'-bisphosphate + acidic polypeptide tyrosine-O-sulfate (specifically sulfates Tyr-residues adjacent to acidic amino acids)
Metals and ions: divalent cations (requirement)
Inhibitors (-): EDTA (5 mM)
KM: 0.0083 mM for 3'-phosphoadenylylsulfate
Localisation: membrane; subcellular distribution
Source tissue: PC-12 cell (fast-responding clone)
Temperature optimum: 37 °C (assay at)
Stability: stable in cell lysates prepared by freeze-thawing in 100 mM HEPES-NaOH buffer, pH 7.4, 20 mM MgCl2, 10 mM mercaptoethanol or in 5 mM EDTA or 0.32 M sucrose or by hypoosmotic lysis using 5 mM EDTA, no activity in cell lysates prepared in the presence of Triton X-100 or by sonication

Vargas, F.; Schwartz, J.C. Apparent identity of cerebral tyrosylsulfotransferase activities using either a cholecystokinin derivative or an acidic amino acid polymer as substrate (1987), FEBS Lett., 211, 234-238.
Organisms: Rattus norvegicus
Substrates and products: 3'-phosphoadenylyl sulfate + EAY -> adenosine 3',5'-bisphosphate + EAY(O-sulfate); 3'-phosphoadenylylsulfate + acidic amino acid polymer EAY -> adenosine 3',5'-bisphosphate + ? (i.e. poly-EAY or Glu6,Ala3,Tyr1, model substrate)
Activators (+): Triton X-100 (requirement); Triton X-100 (sulfation of poly-EAY, but not of tert-butoxycarbonylcholecystokinin); Triton X-100 (microsomal membrane-bound enzyme, not solubilized enzyme)
Inhibitors (-): 2,6-Dichloro-4-nitrophenol (excess concentrations, solubilized enzyme); Acidic amino acid polymer (excess concentrations); NaCl (above 0.2 M, solubilized enzyme); Poly-EAY (substrate inhibition, above 0.01 mM)
KM: 0.0003 mM for EAY (acidic amino acid polymer, pH 6.6)
Localisation: membrane; microsome; subcellular distribution
Source tissue: brain
pH optimum: 6.4-6.6 (solubilized enzyme)
Temperature optimum: 37 °C (assay at)
Storage: -40°C, in 10 mM Tris-HCl, pH 7.4, 25% glycerol, 5 mM mercaptoethanol, 1% Triton X-100, 3 days

Rens-Domiano, S.; Roth, J.A. Characterization of tyrosylprotein sulfotransferase from rat liver and other tissues (1989), J. Biol. Chem., 264, 899-905.
Organisms: Homo sapiens, Mesocricetus auratus, Mus musculus, Oryctolagus cuniculus, Rattus norvegicus
Natural substrates and products: 3'-phosphoadenylylsulfate + protein tyrosine -> adenosine 3',5'-bisphosphate + acidic polypeptide tyrosine-O-sulfate (post-translational modification of biologically active peptides and proteins) [Mus musculus, Homo sapiens, Rattus norvegicus, Oryctolagus cuniculus, Mesocricetus auratus]
Substrates and products: 3'-phosphoadenylylsulfate + acidic amino acid polymer EAY -> adenosine 3',5'-bisphosphate + ? (i.e. poly-EAY or Glu6,Ala3,Tyr1, model substrate) [Mus musculus, Homo sapiens, Rattus norvegicus, Oryctolagus cuniculus, Mesocricetus auratus]
Metals and ions: Co2+ (25% of the stimulation with Mn2+, 20 mM) [Rattus norvegicus]; Mn2+ (requirement) [Homo sapiens, Rattus norvegicus]; Mn2+ (20 mM) [Rattus norvegicus]; Mn2+ (inhibits above 30 mM) [Rattus norvegicus]; no requirement of Mg2+ [Rattus norvegicus]; no activation by Ca2+, Cd2+, Cu2+ or Zn2+ [Rattus norvegicus]; NaF (increases product formation 10fold by preventing degradation of 3'-phosphoadenylylsulfate) [Rattus norvegicus]
Activators (+): 5'-AMP (increases product formation 10fold by preventing degradation of 3'-phosphoadenylylsulfate) [Rattus norvegicus]; CHAPS (activation, 0.5% w/v) [Rattus norvegicus]; Lubrol Px (activation) [Homo sapiens, Rattus norvegicus]; Lubrol Px (3fold stimulation at 0.1% w/v, weak inhibition above 0.1% w/v) [Homo sapiens, Rattus norvegicus]; no activation by octyl glucoside [Rattus norvegicus]; Nonidet P-40 (activation, 0.5% w/v) [Rattus norvegicus]; Triton X-100 (activation) [Homo sapiens, Rattus norvegicus]; Tween 20 (activation, 0.5% w/v) [Rattus norvegicus]; Tween 80 (activation, 0.5% w/v) [Rattus norvegicus]
Inhibitors (-): Lubrol Px (3fold stimulation at 0.1% w/v, weak inhibition above 0.1% w/v) [Rattus norvegicus]; Mn2+ (above 30 mM, activation below) [Rattus norvegicus]
Localisation: Golgi membrane [Mus musculus, Homo sapiens, Rattus norvegicus, Oryctolagus cuniculus, Mesocricetus auratus]; membrane [Mus musculus, Homo sapiens, Rattus norvegicus, Oryctolagus cuniculus, Mesocricetus auratus]
Source tissue: brain [Rattus norvegicus]; cerebellum [Rattus norvegicus]; liver [Mus musculus, Homo sapiens, Rattus norvegicus, Oryctolagus cuniculus, Mesocricetus auratus]; lung [Rattus norvegicus]; tissue distribution [Rattus norvegicus]; pituitary gland [Rattus norvegicus]
pH optimum: 6.7 (liver) [Rattus norvegicus]; 6.7 (sulfation of acidic amino acid polymer EAY) [Rattus norvegicus]
pH range: 6.2-7.2 (sulfation of acidic amino acid polymer EAY, liver, about half-maximal activity at pH 6.2 and 7.2) [Rattus norvegicus]
Temperature optimum: 30 °C (assay at) [Mus musculus, Homo sapiens, Rattus norvegicus, Oryctolagus cuniculus, Mesocricetus auratus]
Storage: -80°C, in 25% glycerol, 30% loss of activity within 1 month [Rattus norvegicus]
Purification: liver [Rattus norvegicus]; partial [Rattus norvegicus]

Lin, W.; Larsen, K.; Hortin, G.L.; Roth, J.A. Recognition of substrates by tyrosylprotein sulfotransferase. Determination of affinity by acidic amino acids near the target sites (1992), J. Biol. Chem., 267, 2876-2879.
Organisms: Rattus norvegicus
Reaction and mechanism: 3'-phosphoadenylyl sulfate + protein tyrosine = adenosine 3',5'-bisphosphate + protein tyrosine-O-sulfate (mechanism)
Substrates and products: 3'-phosphoadenylylsulfate + synthetic peptides -> adenosine 3',5'-bisphosphate + ? (highly site-specific); 3'-phosphoadenylylsulfate + synthetic peptides -> adenosine 3',5'-bisphosphate + ? (structure based on sequences surrounding the sulfated Tyr of naturally sulfated proteins)
Inhibitors (-): no inhibition by Glu, Asp, Gln, Asn, Ser
KM: kinetic properties with synthetic peptides as substrates, with modified lengths on NH2- or COOH-termini, changes in Km-values resulting from substitution of negatively charged amino acids in the region of the acceptor tyrosine
Localisation: Golgi membrane; membrane
Source tissue: liver
Storage: -80°C, in 10 mM HEPES-buffer, pH 7, 50 mM NaCl, 1% Triton X-100, 1 mM DTT, 25% glycerol, several months
Purification: liver; partial

Kasinathan, C.; Sundaram, P.; Slomiany, B.L.; Slomiany, A. Inhibition of tyrosylprotein sulfotransferase by sphingosine and its reversal by acidic phospholipids (1993), Biochemistry, 32, 1194-1198.
Organisms: Rattus norvegicus
Protein: male Sprague-Dawley
Substrates and products: 3'-phosphoadenylyl sulfate + EAY -> adenosine 3',5'-bisphosphate + EAY(O-sulfate); 3'-phosphoadenylylsulfate + acidic amino acid polymer EAY -> adenosine 3',5'-bisphosphate + ? (i.e. poly-EAY or Glu6,Ala3,Tyr1, model substrate)
Metals and ions: Mn2+ (requirement)
Activators (+): lysophosphatidylcholine (slight activation, 0.2 mM); oleic acid (activation, 0.2 mM); phosphatidylinositol (slight activation, 0.2 mM); phosphatidylserine (slight activation, 0.2 mM)
Inhibitors (-): D-erythro-sphinganine (less effective than sphingosine); L-threo-sphinganine; phosphatidylcholine (weak); psychosine (almost complete inhibition); sphingomyelin (weak); sphingosine (50% inhibition at 0.15 mM, kinetics, enhanced by phosphatidylcholine or sphingomyelin. Phosphatidylinositol, phosphatidylserine or oleic acid reverses); Stearylamine
KM: 0.00004 mM for EAY (acidic amino acid polymer, pH 6.8, 37°C); 0.00025 mM for 3'-phosphoadenylylsulfate (pH 6.8, 37°C)
Localisation: Golgi membrane; membrane
Source tissue: brain; cerebellum; heart; liver; lung; salivary gland (submandibular)
Temperature optimum: 37 °C (assay at)
Purification: partial

Niehrs, C.; Huttner, W.B. Purification and characterization of tyrosylprotein sulfotransferase (1990), EMBO J., 9, 35-42.
Organisms: Bos taurus
Natural substrates and products: 3'-phosphoadenylylsulfate + protein tyrosine -> adenosine 3',5'-bisphosphate + acidic polypeptide tyrosine-O-sulfate (post-translational modification of biologically active peptides and proteins)
Substrates and products: 3'-phosphoadenylylsulfate + acidic polypeptide tyrosine -> adenosine 3',5'-bisphosphate + acidic polypeptide tyrosine-O-sulfate (specifically sulfates Tyr-residues adjacent to acidic amino acids); 3'-phosphoadenylylsulfate + alpha-tubulin -> adenosine 3',5'-bisphosphate + ? (peptide PKV); 3'-phosphoadenylylsulfate + KKSAEDYEYPSMG -> adenosine 3',5'-bisphosphate + ?; 3'-phosphoadenylylsulfate + KKSAEDYQYPSMG -> adenosine 3',5'-bisphosphate + ?; 3'-phosphoadenylylsulfate + KKSAENYEYPSMG -> adenosine 3',5'-bisphosphate + ?; 3'-phosphoadenylylsulfate + KKSAENYQYPSMG -> adenosine 3',5'-bisphosphate + ?; 3'-phosphoadenylylsulfate + PKG -> adenosine 3',5'-bisphosphate + ?
Metals and ions: Mg2+ (requirement)
KM: kinetic properties with synthetic peptides as substrates; 0.0014 mM for 3'-phosphoadenylylsulfate; 0.021 mM for KKSAEDYEYPSMG (pH 6.5, 30°C); 0.37 mM for KKSAEDYQYPSMG (pH 6.5, 30°C); 0.55 mM for KKSAENYEYPSMG (pH 6.5, 30°C); 0.59 mM for KKSAENYQYPSMG (pH 6.5, 30°C)
Specific activity: 0.0057 µmol/min/mg
Localisation: Golgi membrane (trans-most subcompartment); membrane (integral membrane-protein)
Source tissue: adrenal medulla
Post-translational modification: glycoprotein
Subunits: x * 50000-54000, SDS-PAGE
Molecular weight: 100000 Da (enzyme-detergent micelle, glycerol gradient centrifugation)
pH optimum: 6 (PKG)
pH range: 5.7-6.8 (about half-maximal activity at pH 5.7 and 6.8)
Temperature optimum: 30 °C (assay at)
Storage: 4°C, detergent-solubilized enzyme preparation, t1/2: 48 h
Purification: treatment of membrane-bound enzyme with carbonate, followed by solubilization and affinity chromatography on a substrate peptide

Niehrs, C.; Huttner, W.B.; Carvallo, D.; Degryse, E. Conversion of recombinant hirudin to the natural form by in vitro tyrosine sulfation. Differential substrate specificities of leech and bovine tyrosylprotein sulfotransferases (1990), J. Biol. Chem., 265, 9314-9318.
Organisms: Bos taurus, Hirudo medicinalis
Protein: leech [Hirudo medicinalis]
Substrates and products: 3'-phosphoadenylyl sulfate + peptide Hir-(57-65) -> ? [Bos taurus, Hirudo medicinalis]; 3'-phosphoadenylyl sulfate + recombinant hirudin HV2 -> ? [Bos taurus]; 3'-phosphoadenylylsulfate + KKSAEDYEYPSMG -> adenosine 3',5'-bisphosphate + ? [Bos taurus, Hirudo medicinalis]; 3'-phosphoadenylylsulfate + preprocholecystokinin -> adenosine 3',5'-bisphosphate + ? (CCK-(107-115) corresponding to the carboxy-terminal sulfation sites of the protein) [Bos taurus, Hirudo medicinalis]; 3'-phosphoadenylylsulfate + recombinant hirudin variants -> adenosine 3',5'-bisphosphate + ? (rHV2 and Hir-(57-65) corresponding to the nine C-terminal amino acids of hirudin) [Bos taurus, Hirudo medicinalis]; 3'-phosphoadenylylsulfate + recombinant hirudin variants -> adenosine 3',5'-bisphosphate + ? (sulfated at physiological sulfation site: Tyr-63) [Bos taurus, Hirudo medicinalis]; 3'-phosphoadenylylsulfate + synthetic peptides -> adenosine 3',5'-bisphosphate + ? [Bos taurus]; 3'-phosphoadenylylsulfate + synthetic peptides -> adenosine 3',5'-bisphosphate + ? (structure based on sequences surrounding the sulfated Tyr of naturally sulfated proteins) [Hirudo medicinalis]
KM: 0.017 mM for CCK-(107-115) (pH 6.5, 30°C) [Hirudo medicinalis]; 0.11 mM for peptide CCK-(107-115) (pH 6.5, 30°C) [Bos taurus]; 0.24 mM for peptide Hir-(57-65) (pH 6.5, 30°C) [Bos taurus]; 0.41 mM for peptide Hir-(57-65) (pH 6.5, 30°C) [Hirudo medicinalis]; 5.6 mM for recombinant hirudin HV2 (pH 6.5, 30°C) [Bos taurus]
Localisation: membrane [Bos taurus, Hirudo medicinalis]
Source tissue: adrenal medulla [Bos taurus]; salivary gland [Hirudo medicinalis]
Temperature optimum: 30 °C (assay at) [Bos taurus, Hirudo medicinalis]

Niehrs, C.; Kraft, M.; Lee, R.W.H.; Huttner, W.B. Analysis of the substrate specificity of tyrosylprotein sulfotransferase using synthetic peptides (1990), J. Biol. Chem., 265, 8525-8532.
Organisms: Bos taurus
Substrates and products: 3'-phosphoadenylyl sulfate + cholecystokinin I -> ?; 3'-phosphoadenylyl sulfate + cholecystokinin-2 -> ?; 3'-phosphoadenylyl sulfate + cholecystokinin-3 -> ?; 3'-phosphoadenylyl sulfate + peptide tub-1 -> ?; 3'-phosphoadenylylsulfate + acidic polypeptide tyrosine -> adenosine 3',5'-bisphosphate + acidic polypeptide tyrosine-O-sulfate (specifically sulfates Tyr-residues adjacent to acidic amino acids); 3'-phosphoadenylylsulfate + KKE(EPEYGE)2 -> adenosine 3',5'-bisphosphate + ?; 3'-phosphoadenylylsulfate + KKE(EPEYGE)3 -> adenosine 3',5'-bisphosphate + ?; 3'-phosphoadenylylsulfate + KKEEPEYGE -> adenosine 3',5'-bisphosphate + ?; 3'-phosphoadenylylsulfate + KKEEPEYGE(EPEFGE)2 -> adenosine 3',5'-bisphosphate + ?; 3'-phosphoadenylylsulfate + synthetic peptides -> adenosine 3',5'-bisphosphate + ? (peptides modelled after known or putative Tyr-sulfation sites of chromogranin B, i.e. cholecystokinin precursor, peptides CCK-1 and variants, secretogranin I, peptides SgI-1 to SgI-4, vitronectin modeled after phosphorylation site of alpha-tubulin or autophosphorylation site of pp60src, pp60v-src(Tyr-416)); structural determinants for substrate specificity
Metals and ions: Mn2+ (activation); Mn2+ (5 mM)
KM: kinetic properties with synthetic peptides as substrates; the Km-values of peptides with multiple Tyr-sulfation sites decrease exponentially with the number of sites; 0.000044 mM for KKE(EPEYGE)3 (pH 6.5, 30°C); 0.00034 mM for KKEEPEYGE(EPEFGE)2 (pH 6.5, 30°C); 0.0017 mM for KKE(EPEYGE)2 (pH 6.5, 30°C); 0.0019-0.002 mM for 3'-phosphoadenylylsulfate (+ peptide CCKI); 0.035 mM for cholecystokinin I (pH 6.5, 30°C); 0.043 mM for KKEEPEYGE (pH 6.5, 30°C); 0.12 mM for cholecystokinin-3 (pH 6.5, 30°C); 0.14 mM for peptide tub-1 (pH 6.5, 30°C); 0.15 mM for cholecystokinin-2 (pH 6.5, 30°C)
Localisation: Golgi membrane; membrane
Source tissue: adrenal medulla
Temperature optimum: 30 °C (assay at)

Suiko, M.; Fernando, P.H.P.; Sakakibara, Y.; Nakajima, H.; Liu, M.C.; Abe, S.; Nakatsu, S. Post-translational modification of protein by tyrosine sulfation: active sulfate PAPS is the essential substrate for this modification (1992), Nucleic Acids Symp. Ser., 27, 183-184.
Organisms: Bos taurus
Substrates and products: 3'-phosphoadenylylsulfate + recombinant hirudin variants -> adenosine 3',5'-bisphosphate + ? (HV2, previously referred to as HV2,Lys-47, or rHV-1); 3'-phosphoadenylylsulfate + recombinant hirudin variants -> adenosine 3',5'-bisphosphate + ? (C-terminal fragment Hir-(54-65)); 3'-phosphoadenylylsulfate + recombinant hirudin variants -> adenosine 3',5'-bisphosphate + ? (higher activity for those peptides with aspartyl residues on N-terminal side of Tyr-residue compared with glutamyl residues)
Localisation: Golgi membrane; membrane
Source tissue: liver
pH optimum: 6.3

Kasinathan, C.; Sundaram, P.; Slomiany, B.L.; Slomiany, A. Identification of tyrosylprotein sulfotransferase in rat gastric mucosa (1993), Enzyme, 46, 179-187.
Organisms: Rattus norvegicus
Substrates and products: 3'-phosphoadenylyl sulfate + peptide EAY -> adenosine 3',5'-bisphosphate + peptide EAY(O-sulfate); 3'-phosphoadenylylsulfate + acidic amino acid polymer EAY -> adenosine 3',5'-bisphosphate + ? (i.e. poly-EAY or Glu6,Ala3,Tyr1, model substrate)
Metals and ions: Mn2+ (activation); NaF
Inhibitors (-): 2,6-Dichloro-4-nitrophenol (weak); Ca2+; EDTA; Mg2+; N-ethylmaleimide; NaCl; Zn2+
KM: 0.0015-0.0016 mM for peptide EAY; 0.0019-0.002 mM for 3'-phosphoadenylylsulfate (+ peptide CCKI or peptide EAY)
Localisation: Golgi membrane
Source tissue: stomach (antrum and body mucosa)
Molecular weight: 143000 Da
pH optimum: 6.8

Niehrs, C.; Stinchcombe, J.C.; Huttner, W.B. Two membrane-bound forms of tyrosylprotein sulfotransferase as revealed by phase partitioning in Triton X-114 (1992), Eur. J. Cell Biol., 58, 35-43.
Organisms: Bos taurus, Rattus norvegicus
Natural substrates and products: 3'-phosphoadenylylsulfate + protein tyrosine -> adenosine 3',5'-bisphosphate + acidic polypeptide tyrosine-O-sulfate [Rattus norvegicus]; 3'-phosphoadenylylsulfate + protein tyrosine -> adenosine 3',5'-bisphosphate + acidic polypeptide tyrosine-O-sulfate (enzyme of trans-Golgi network catalyzing post-translational sulfation of a variety of secretory and membrane proteins) [Bos taurus]
Localisation: Golgi membrane [Rattus norvegicus, Bos taurus]; membrane (integral membrane-protein) [Rattus norvegicus, Bos taurus]
Source tissue: adrenal medulla [Bos taurus]; PC-12 cell (fast-responding clone) [Rattus norvegicus]
Purification: partial [Bos taurus]

Sundaram, P.; Slomiany, A.; Slomiany, B.L.; Kasinathan, C. Tyrosylprotein sulfotransferase in rat submandibular salivary glands (1992), Int. J. Biochem., 24, 663-667.
Organisms: Rattus norvegicus
Substrates and products: 3'-phosphoadenylyl sulfate + peptide EAY -> adenosine 3',5'-bisphosphate + peptide EAY(O-sulfate); 3'-phosphoadenylylsulfate + acidic amino acid polymer EAY -> adenosine 3',5'-bisphosphate + ? (i.e. poly-EAY or Glu6,Ala3,Tyr1, model substrate)
Metals and ions: Mn2+ (activation); NaF
Inhibitors (-): 2,6-Dichloro-4-nitrophenol (weak); dithiothreitol; EDTA; N-ethylmaleimide; NaCl
KM: 0.0015-0.0016 mM for peptide EAY
Localisation: Golgi membrane
Source tissue: salivary gland (submandibular)
pH optimum: 6.2

Lin, W.H.; Roth, J.A. Characterization of a tyrosylprotein sulfotransferase in human liver (1990), Biochem. Pharmacol., 40, 629-635.
Organisms: Homo sapiens
Substrates and products: 3'-phosphoadenylyl sulfate + peptide EAY -> adenosine 3',5'-bisphosphate + peptide EAY(O-sulfate); 3'-phosphoadenylylsulfate + acidic amino acid polymer EAY -> adenosine 3',5'-bisphosphate + ? (i.e. poly-EAY or Glu6,Ala3,Tyr1, model substrate)
Metals and ions: Mn2+ (requirement); Mn2+ (30 mM); no requirement for Co2+
Activators (+): Lubrol Px (activation); Triton X-100 (activation)
Inhibitors (-): Poly-EAY (substrate inhibition, above 0.002 mM)
KM: 0.0015-0.0016 mM for peptide EAY
Localisation: microsome
Source tissue: liver
pH optimum: 6.4
Purification: partial

Rens-Domiano, S.; Hortin, G.L.; Roth, J.A. Sulfation of tert-butoxycarbonylcholecystokinin and other peptides by rat liver tyrosylprotein sulfotransferase (1989), Mol. Pharmacol., 36, 647-653.
Organisms: Rattus norvegicus
Substrates and products: 3'-phosphoadenylylsulfate + acidic amino acid polymer EAY -> adenosine 3',5'-bisphosphate + ? (i.e. poly-EAY or Glu6,Ala3,Tyr1, model substrate); 3'-phosphoadenylylsulfate + C-terminal peptide fragments of complement component C4 -> adenosine 3',5'-bisphosphate + ?; 3'-phosphoadenylylsulfate + tert-butoxycarbonylcholecystokinin octapeptide -> adenosine 3',5'-bisphosphate + ? (BOC-CCK)
Metals and ions: Mg2+ (requirement); Mg2+ (requirement for sulfation of tert-butoxycarbonylcholecystokinin); Mn2+ (requirement); NaCl (activation, sulfation of tert-butoxycarbonylcholecystokinin)
Localisation: Golgi membrane
Source tissue: liver
pH optimum: 6-6.5 (Golgi-enzyme, sulfation of tert-butoxycarbonylcholecystokinin); 6.7 (sulfation of acidic amino acid polymer EAY)
Purification: partial

Goettsch, S.; Goettsch, W.; Morawietz, H.; Bayer, P. Shear stress mediates tyrosylprotein sulfotransferase isoform shift in human endothelial cells (2002), Biochem. Biophys. Res. Commun., 294, 541-546.
Organisms: Homo sapiens
Source tissue: cell culture (primary culture of umbilical vein endothelial cells, 2 isoforms: TPST1 and TPST2, shear stress causes a shift in protein expression from TPST1 to TPST2); vascular system
Post-translational modification: glycoprotein

Hanai, H.; Nakayama, D.; Yang, H.; Matsubayashi, Y.; Hirota, Y.; Sakagami, Y. Existence of a plant tyrosylprotein sulfotransferase: novel plant enzyme catalyzing tyrosine O-sulfation of preprophytosulfokine variants in vitro (2000), FEBS Lett., 470, 97-101.
Organisms: Asparagus officinalis, Daucus carota, Nicotiana tabacum, Oryza sativa, Solanum lycopersicum
Substrates and products: 3'-phosphoadenylylsulfate + DYIYTQDVK -> adenosine 3',5'-bisphosphate + ? (PP-PSK-(79-87), truncated sequence of preprophytosulfokinase, poor substrate) [Asparagus officinalis, Oryza sativa]; 3'-phosphoadenylylsulfate + EEFHTDYIYTQDVK -> adenosine 3',5'-bisphosphate + ? (PP-PSK-(74-87), truncated sequence of preprophytosulfokinase) [Asparagus officinalis, Oryza sativa]; 3'-phosphoadenylylsulfate + FHTDYIYTQDVK -> adenosine 3',5'-bisphosphate + ? (PP-PSK-(76-87), truncated sequence of preprophytosulfokinase, poor substrate) [Asparagus officinalis, Oryza sativa]; 3'-phosphoadenylylsulfate + WEEFHTDYIYTQDVK -> adenosine 3',5'-bisphosphate + ? (PP-PSK-(73-87), truncated sequence of preprophytosulfokinase) [Asparagus officinalis, Nicotiana tabacum, Daucus carota, Solanum lycopersicum, Oryza sativa]
Metals and ions: Mg2+ (1.2fold at 5 mM) [Asparagus officinalis]; Mn2+ [Asparagus officinalis]
KM: 0.071 mM for EEFHTDYIYTQDVK (PP-PSK-(74-87), truncated sequence of preprophytosulfokinase, pH 7, 30°C) [Oryza sativa]; 0.457 mM for EEFHTDYIYTQDVK (PP-PSK-(74-87), truncated sequence of preprophytosulfokinase, pH 7, 30°C) [Asparagus officinalis]
Localisation: microsome [Asparagus officinalis, Nicotiana tabacum, Daucus carota, Solanum lycopersicum, Oryza sativa]
Source tissue: Oc cell [Oryza sativa]; plant cell line [Asparagus officinalis]; TBY-2 cell [Nicotiana tabacum]

Kasinathan, C.; Ramaprasad, P.; William, S.; Espina, N. Stimulation of tyrosylprotein sulfotransferase activity by ethanol: role of increased enzyme level (1998), Alcohol, 15, 271-276.
Organisms: Rattus norvegicus
Protein: male Sprague-Dawley
Substrates and products: 3'-phosphoadenylyl sulfate + EAY -> adenosine 3',5'-bisphosphate + EAY(O-sulfate); 3'-phosphoadenylylsulfate + acidic amino acid polymer EAY -> adenosine 3',5'-bisphosphate + ? (i.e. poly-EAY or Glu6,Ala3,Tyr1, model substrate)
Activators (+): stimulation by ethanol involves increased TPST level rather than change in affinity for its substrates
KM: 0.00041 mM for EAY (acidic amino acid polymer, pH 6.8, 37°C, rat liver, control group without chronic alcohol feeding); 0.00043 mM for EAY (acidic amino acid polymer, pH 6.8, 37°C, rat liver after chronic alcohol feeding); 0.009-0.017 mM for 3'-phosphoadenylylsulfate (pH 6.8, 37°C, rat liver after chronic alcohol feeding); 0.01-0.0125 mM for 3'-phosphoadenylylsulfate (pH 6.8, 37°C, rat liver, control group without chronic alcohol feeding)
Localisation: Golgi membrane
Source tissue: gastric mucosa; liver
Temperature optimum: 37 °C

Kasinathan, C.; Rizwan, M.; Slomiany, A.; Slomiany, B.L. Effect of sofalcone on tyrosylprotein sulfotransferase (1994), Gen. Pharmacol., 25, 1017-1020.
Organisms: Rattus norvegicus
Protein: male Sprague-Dawley
Substrates and products: 3'-phosphoadenylylsulfate + acidic amino acid polymer EAY -> adenosine 3',5'-bisphosphate + ? (i.e. poly-EAY or Glu6,Ala3,Tyr1, model substrate)
Metals and ions: Ca2+ (activation by 10 mM divalent cations in decreasing order of efficiency: Mn2+, Ca2+, Cu2+, Mg2+, Zn2+); Cu2+ (activation by 10 mM divalent cations in decreasing order of efficiency: Mn2+, Ca2+, Cu2+, Mg2+, Zn2+); Mg2+ (activation by 10 mM divalent cations in decreasing order of efficiency: Mn2+, Ca2+, Cu2+, Mg2+, Zn2+); Mn2+ (activation by 10 mM divalent cations in decreasing order of efficiency: Mn2+, Ca2+, Cu2+, Mg2+, Zn2+); Zn2+ (activation by 10 mM divalent cations in decreasing order of efficiency: Mn2+, Ca2+, Cu2+, Mg2+, Zn2+)
Activators (+): 5'-AMP (optimal concentration 2 mM); dithiothreitol (1 mM); Nonidet P-40 (6fold stimulation at 0.5%); sodium dodecylsulfate (2fold stimulation at 0.1%); Sofalcone (55% stimulation); Triton X-100 (6fold stimulation at 0.5%); Tween 20 (6fold stimulation at 0.5%)
Inhibitors (-): EDTA (10 mM); N-ethylmaleimide (1 mM); NaCl (above 100 mM, gastric enzyme)
Localisation: Golgi membrane
pH optimum: 6.8

Kasinathan, C.; Sundaram, R.; William, S. Effect of prostaglandins on tyrosylprotein sulfotransferase activity in rat submandibular salivary glands (1995), Gen. Pharmacol., 26, 577-580.
Organisms: Rattus norvegicus
Substrates and products: 3'-phosphoadenylyl sulfate + EAY -> adenosine 3',5'-bisphosphate + EAY(O-sulfate); 3'-phosphoadenylylsulfate + acidic amino acid polymer EAY -> adenosine 3',5'-bisphosphate + ? (i.e. poly-EAY or Glu6,Ala3,Tyr1, model substrate)
Activators (+): 6-keto-prostaglandin F1alpha (23% activation at 0.1 mM); no activation by arachidonic acid; prostaglandin E2 (1.5fold stimulation at 0.1 mM, half maximal stimulation at 0.05 mM); prostaglandin F2alpha (22% activation at 0.1 mM)
KM: 0.00012 mM for EAY (pH acidic amino acid polymer, 6.2, 37°C, presence of prostaglandin E2); 0.0014 mM for EAY (acidic amino acid polymer, pH 6.2, 37°C, absence of prostaglandin E2)
Source tissue: salivary gland (submandibular)

Lin, W.H.; Marcucci, K.; Roth, J.A. Effect of manganese on tyrosylprotein sulfotransferase activity in PC12 cells (1994), Biochem. Pharmacol., 47, 1575-1580.
Organisms: Rattus norvegicus
Substrates and products: 3'-phosphoadenylylsulfate + EANEDFEDYEFDE -> adenosine 3',5'-bisphosphate + ? (i.e. P395A)
Inhibitors (-): Mn2+ presence in culture medium can suppress enzyme activity, but the suppression does not result from direct inhibition
Source tissue: PC-12 cell

Moore, K.L. The biology and enzymology of protein tyrosine O-sulfation (2003), J. Biol. Chem., 278, 24243-24246.
Organisms: Drosophila melanogaster, Homo sapiens, no activity in prokaryotes, no activity in yeast, Mammalia
Protein: Tpst (Q9VYB7) (only 1 isoform) [Drosophila melanogaster]; isoforms TPST1 and TPST2 [Mammalia]
Substrates and products: 3'-phosphoadenylylsulfate + acidic polypeptide tyrosine -> adenosine 3',5'-bisphosphate + acidic polypeptide tyrosine-O-sulfate [Homo sapiens]; 3'-phosphoadenylylsulfate + acidic polypeptide tyrosine -> adenosine 3',5'-bisphosphate + acidic polypeptide tyrosine-O-sulfate (dominant characteristic is that there are generally between 3 and 4 acidic amino acids within the +/-5 residues of the sulfotyrosine) [Mammalia, Drosophila melanogaster]; 3'-phosphoadenylylsulfate + C4 alpha chain -> adenosine 3',5'-bisphosphate + ? (more efficiently sulphated by TPST1 than TPST2) [Homo sapiens]; 3'-phosphoadenylylsulfate + heparin cofactor II -> adenosine 3',5'-bisphosphate + ? (more efficiently sulphated by TPST1 than TPST2) [Homo sapiens]
Localisation: Golgi apparatus [Mammalia, Drosophila melanogaster]

Ouyang, Y.; Lane, W.S.; Moore, K.L. Tyrosylprotein sulfotransferase: purification and molecular cloning of an enzyme that catalyzes tyrosine O-sulfation, a common posttranslational modification of eukaryotic proteins (1998), Proc. Natl. Acad. Sci. USA, 95, 2896-2901.
Organisms: Homo sapiens, Mus musculus, Rattus norvegicus
Protein: TPST1 (O60507) [Homo sapiens]; Tpst1 (O70281) [Mus musculus]; male Sprague-Dawley [Rattus norvegicus]
Substrates and products: 3'-phosphoadenylylsulfate + QATEYEYLDYDFLPEC -> adenosine 3',5'-bisphosphate + ? (derived from N-terminal residues of the mature leukocyte adhesion molecule P-selectin glycoprotein ligand 1) [Rattus norvegicus, Homo sapiens, Mus musculus]
Specific activity: 2.95 µmol/min/mg [Rattus norvegicus]; 6.3 µmol/min/mg [Homo sapiens]
Localisation: microsome [Rattus norvegicus, Homo sapiens]
Source tissue: liver [Rattus norvegicus, Homo sapiens, Mus musculus]
Post-translational modification: glycoprotein (N-glycosylated) [Homo sapiens]
Molecular weight: 42130 Da (calculated from nucleotide sequence) [Mus musculus]; 42190 Da (calculated from nucleotide sequence) [Homo sapiens]; 54000 Da (SDS-PAGE) [Homo sapiens]
Temperature optimum: 37 °C [Rattus norvegicus]
Cloning: expressed in CHO cells [Homo sapiens]
Purification: liver [Rattus norvegicus]; recombinant enzyme [Homo sapiens]

Ramaprasad, P.; Kasinathan, C. In vivo induction of tyrosylprotein sulfotransferase by ethanol: role of increased enzyme synthesis (1998), Alcohol. Clin. Exp. Res., 22, 1120-1124.
Organisms: Rattus norvegicus
Protein: male Sprague-Dawley
Substrates and products: 3'-phosphoadenylylsulfate + acidic amino acid polymer EAY -> adenosine 3',5'-bisphosphate + ? (i.e. poly-EAY or Glu6,Ala3,Tyr1, model substrate)
Activators (+): stimulation by ethanol involves increased TPST level rather than change in affinity for its substrates
Source tissue: gastric mucosa; liver
Molecular weight: 50000-54000 Da (SDS-PAGE)
Temperature optimum: 37 °C

Ramaprasad, P.; Kasinathan, C. Isolation of tyrosylprotein sulfotransferase from rat liver (1998), Gen. Pharmacol., 30, 555-559.
Organisms: Rattus norvegicus
Protein: male Sprague-Dawley
Substrates and products: 3'-phosphoadenylylsulfate + acidic amino acid polymer EAY -> adenosine 3',5'-bisphosphate + ? (i.e. poly-EAY or Glu6,Ala3,Tyr1, model substrate)
Metals and ions: Mn2+ (optimal concentration: 20 mM)
Activators (+): no stimulation by 5'-AMP, NaF and Triton X-100
Specific activity: 7.329 µmol/min/mg
Source tissue: liver
Molecular weight: 50000-54000 Da (SDS-PAGE)
pH optimum: 5.5
Temperature optimum: 37 °C
Stability: half-life of 30 h in vivo

Seibert, C.; Cadene, M.; Sanfiz, A.; Chait, B.T.; Sakmar, T.P. Tyrosine sulfation of CCR5 N-terminal peptide by tyrosylprotein sulfotransferases 1 and 2 follows a discrete pattern and temporal sequence (2002), Proc. Natl. Acad. Sci. USA, 99, 11031-11036.
Organisms: Homo sapiens
Protein: 2 isoforms: TPST1 and TPST2
Substrates and products: 3'-phosphoadenylylsulfate + DYQVSSPIYDINYYTSE -> adenosine 3',5'-bisphosphate + ? (amino acids 2-18 derived from peptide CC-chemokine receptor 5, final product has four sulfotyrosine residues, sulfation occurs in the following order: Tyr13, Tyr14, Tyr9, Tyr2); 3'-phosphoadenylylsulfate + QATEYEYLDYDFLPE -> adenosine 3',5'-bisphosphate + ? (derived from N-terminal residues of the mature leukocyte adhesion molecule P-selectin glycoprotein ligand 1)
Cloning: 2 isoforms: TPST1 and TPST2
Purification: 2 recombinant isoforms: TPST1 and TPST2

William, S.; Ramaprasad, P.; Kasinathan, C. Purification of tyrosylprotein sulfotransferase from rat submandibular salivary glands (1997), Arch. Biochem. Biophys., 338, 90-96.
Organisms: Rattus norvegicus
Protein: male Sprague-Dawley
Substrates and products: 3'-phosphoadenylyl sulfate + EAY -> adenosine 3',5'-bisphosphate + EAY(O-sulfate); 3'-phosphoadenylylsulfate + acidic amino acid polymer EAY -> adenosine 3',5'-bisphosphate + ? (i.e. poly-EAY or Glu6,Ala3,Tyr1, model substrate)
Metals and ions: Mn2+ (requirement); Mn2+ (20 mM); Mg2+ cannot replace Mn2+
Inhibitors (-): 5'-AMP (inhibits about 50% at 2 mM); Triton X-100 (inhibits about 50% at 0.25%)
KM: 0.003 mM for EAY (acidic amino acid polymer, pH 6.2, 37°C); 0.02 mM for 3'-phosphoadenylylsulfate (pH 6.2, 37°C)
Specific activity: 1.755 µmol/min/mg
Localisation: Golgi membrane
Source tissue: brain; liver; pituitary gland; salivary gland (submandibular); stomach; thalamus
Molecular weight: 50000-54000 Da (3 bands on SDS-PAGE)
pH optimum: 6.2-6.8
Temperature optimum: 37 °C
Purification: homogeneity